Pathway figure: Long non-coding RNAs (lncRNAs) and how it interacts with tumor surroundings
Paper: Unraveling the mechanisms of LncRNAs in cervical cancer: a comprehensive review. Lusheng Liu, et al. Cell Death Discov. 2026;12(NA). PMC12848054, F3
Candidate Homo sapiens genes, from OCR of the figure and alias matching: MIR630, SNHG3, CDKN2B-AS1, DANCR, FRMD6, SMAD3, SMAD2, SMAD7, MST1, SMURF2, CTNNB1, APC, LATS1, SMAD4, SNHG6, UCK2

Caption: In breast cancer, the Nuclear Factor Kappa B Interacting Long Noncoding RNA (NKILA) acts as a tumor suppressor. It effectively reduces breast cancer cell proliferation, epithelial-mesenchymal transition (EMT), and metastatic potential by directly inhibiting the NF-κB signaling pathway. Furthermore, the function of NKILA extends to immune cells within the tumor microenvironment: in tumor-infiltrating T lymphocytes, NKILA enhances sensitivity to activation-induced cell death (AICD) by modulating the NF-κB pathway, which may paradoxically dampen anti-tumor immune responses, highlighting the complexity of its role. Hypoxic conditions within the tumor microenvironment activate Calcium/calmodulin-dependent protein kinase A (CamK-A), which in turn activates the NF-κB pathway. This activation leads to the upregulation of pro-inflammatory and pro-angiogenic factors such as Interleukin-6 (IL-6), IL-8, and Vascular Endothelial Growth Factor (VEGF). Consequently, this promotes the recruitment of tumor-associated macrophages and tumor angiogenesis, supporting tumor growth and metastasis. In contrast, in bladder cancer, Lymph Node Metastasis-Associated Transcript 1 (LNMAT1) exerts an oncogenic function. LNMAT1 specifically activates the transcription of the chemokine CCL2 by interacting with its binding partner, heterogeneous nuclear ribonucleoprotein L (hnRNPL). The secretion of CCL2 then recruits macrophages to the tumor site, remodeling the tumor microenvironment and ultimately driving lymphatic metastasis in bladder cancer
